TTT complex
Organism: Homo sapiens
Complex Portal accession: CPX-6148
Also called: Triple T complex; TELO2-TTI1-TTI2 complex; TEL2 complex

Co-chaperone complex that acts as a regulator of the DNA damage response (DDR). It is required to stabilize protein levels of the phosphatidylinositol 3-kinase-related protein kinase (PIKK) family proteins. Newly synthesized PIKK interacts with TELO2 assisted by HSP90. Phosphorylated TELO2 then appears to mediate the interaction between PIKK and R2TP (CPX-6143) complex to eventually lead to the proper assembly of PIKK. Promotes assembly, stabilizes and maintains the activity of mTORC1 (CPX-503) and mTORC2 (CPX-4402) complexes, which regulate cell growth and survival in response to nutrient and hormonal signals.

Gene Ontology: nucleus (GO:0005634); protein stabilization (GO:0050821); positive regulation of DNA damage checkpoint (GO:2000003); TTT complex (GO:0110078); protein folding chaperone (GO:0044183)

Components:
1. TTI1 (TELO2-interacting protein 1 homolog, UniProt O43156)
2. TTI2 (TELO2-interacting protein 2, UniProt Q6NXR4)
3. TELO2 (Telomere length regulation protein TEL2 homolog, UniProt Q9Y4R8)

Evidence: physical interaction evidence used in manual assertion (ECO:0000353); intact:EBI-4566935
References: PMID 20810650